# dual oxidase 2
Class: enzyme
Family: NADPH oxidases
Genes: human DUOX2; mouse Duox2; rat Duox2

Ligands:
1. NSC 780521 (inhibitor, inhibition; pIC50 6.1; human; PMID 28709950)